A drug

[Properties]
- Formula: C21H15N3O4
- Exact mass: 373.1063
- Mol weight: 373.36

[Efficacy]
- Antidote (iron), Chelating agent

[Metabolism]
- Enzyme: UGT1A1, UGT1A3

[Interactions]
- CYP inhibition: CYP1A2, CYP2C8
- CYP induction: CYP3A4

[Class]
- Vitamin and mineral
- DG01692  Chelator
- DG01691  Iron chelator
- Metabolizing enzyme substrate
- DG02924  UGT substrate
- DG03183  UGT1A1 substrate
- DG03184  UGT1A3 substrate
- Metabolizing enzyme inhibitor
- DG01634  CYP1A2 inhibitor
- DG01641  CYP2C8 inhibitor
- Metabolizing enzyme inducer
- DG02853  CYP3A/CYP3A4 inducer
- DG01635  CYP3A4 inducer

The drug described above: Deferasirox (JAN/USAN/INN)
KEGG drug D03669
Also called: Exjade (TN); Jadenu (TN)

[Products]
- DEFERASIROX (Actavis Pharma), DEFERASIROX (Actavis Pharma), DEFERASIROX (Alembic Pharmaceuticals), DEFERASIROX (Alembic Pharmaceuticals), DEFERASIROX (Alembic Pharmaceuticals Limited), DEFERASIROX (Alembic Pharmaceuticals Limited), DEFERASIROX (Amneal Pharmaceuticals NY LLC), DEFERASIROX (Amneal Pharmaceuticals NY LLC), DEFERASIROX (Ascend Laboratories), DEFERASIROX (Ascend Laboratories), DEFERASIROX (Bionpharma), DEFERASIROX (Cadila Healthcare Limited), DEFERASIROX (Cadila Healthcare Limited), DEFERASIROX (Cipla USA), DEFERASIROX (Dr. Reddy's Laboratories), DEFERASIROX (Dr. Reddy's Laboratories), DEFERASIROX (Glenmark Pharmaceuticals), DEFERASIROX (MSN LABORATORIES PRIVATE LIMITED), DEFERASOROX (MSN LABORATORIES PRIVATE LIMITED), DEFERASIROX (MSN LABORATORIES PRIVATE LIMITED), DEFERASIROX (Northstar Rx LLC.), DEFERASOROX (Novadoz Pharmaceuticals LLC), DEFERASIROX ORAL GRANULES (OAKRUM PHARMA), DEFERASIROX (Sun Pharmaceutical Industries), DEFERASIROX (Sun Pharmaceutical Industries), DEFERASIROX (Teva Pharmaceuticals USA), DEFERASIROX (Xiromed), DEFERASIROX (Zydus Pharmaceuticals (USA)), DEFERASIROX (Zydus Pharmaceuticals (USA)), DEFERASIROX ORAL (Ascend Laboratories)

[Classification]
- Anatomical Therapeutic Chemical (ATC) classification > V VARIOUS > V03 ALL OTHER THERAPEUTIC PRODUCTS > V03A ALL OTHER THERAPEUTIC PRODUCTS > V03AC Iron chelating agents > V03AC03 Deferasirox
- USP drug classification > Electrolytes/Minerals/Metals/Vitamins > Electrolyte/Mineral/Metal Modifiers > Deferasirox
- Therapeutic category of drugs in Japan > 3  Agents affecting metabolism > 39  Other agents affecting metabolism > 392  Antidotes > 3929  Others
- Drug groups > Vitamin and mineral > DG01692  Chelator > DG01691  Iron chelator
- Drug groups > Metabolizing enzyme substrate > DG02924  UGT substrate > DG03183  UGT1A1 substrate
- Drug groups > Metabolizing enzyme substrate > DG02924  UGT substrate > DG03184  UGT1A3 substrate
- Drug groups > Metabolizing enzyme inhibitor > DG01634  CYP1A2 inhibitor
- Drug groups > Metabolizing enzyme inhibitor > DG01641  CYP2C8 inhibitor
- Drug groups > Metabolizing enzyme inducer > DG02853  CYP3A/CYP3A4 inducer > DG01635  CYP3A4 inducer
- New drug approvals in the USA [br08319.html] > New molecular entities and new therapeutic biological products
- New drug approvals in Europe [br08329.html] > European public assessment reports (EPAR) authorised medicine
- New drug approvals in Japan [br08318.html] > Drugs with new active ingredients
- New drug approvals in the USA, Europe and Japan [br08328.html] > Approval dates by FDA, EMA and PMDA
- Drug metabolizing enzymes and transporters [br08309.html] > Drug metabolizing enzymes

[Comment]
- Treatment of iron overload
- Therapeutic category: 3929
- ATC code: V03AC03
- Product: D03669<JP/US>

[Cross-references]
- CAS: 201530-41-8
- PubChem: 17397765
- PDB-CCD: JBL[PDBj]
- LigandBox: D03669
